A biochemical reaction

[Equation]
ATP + Acid + Acyl-carrier protein <=> AMP + Diphosphate + Acyl-[acyl-carrier protein]

[Compounds]
  ATP (C00002, C10H16N5O13P3)
  Diphosphate (C00013, H4P2O7)
  AMP (C00020, C10H14N5O7P)
  Acyl-[acyl-carrier protein] (C00173, C3H4OSR2)
  Acid (C00174)
  Acyl-carrier protein (C00229, HSR)

[Substrate-product pairs]
  Acyl-[acyl-carrier protein] / Acyl-carrier protein (RC00039)

Name of this reaction: acid:[acyl-carrier-protein] ligase (AMP-forming)
KEGG reaction R07325

[Enzymes]
  (EC 6.2.1.-)

[Cross-references]
  RHEA: 22663
